Automatic matches of the figure's words to Homo sapiens gene names (unchecked): CD4, CD28, ITK, PLCG1, LCK, PDK1, ZAP70, GRB2, LAT, BCL10, MALT1, RAF1

Caption: Schematic representation of T-cell activation, proximal signalling complex and activation of transcription factors. Current model of signalling in T cells states that stimulation of T-cell receptor (TCR) with specific major histocompatibility complex–peptide complexes (MHC-p) leads to phosphorylation of tyrosine residues within the immune receptor tyrosine-based activation motifs (ITAMs) of the invariant CD3 chains by Src family tyrosine kinases (Lck and Fyn). This TCR triggering causes the formation of the multimolecular proximal signalling complex (PSC). Signalling at the PSC causes calcium signals, activation of the Ras–mitogen-activated protein kinase (MAPK) pathway and protein kinase C-θ-dependent formation of the Carma1-BCL10-MALT1 (CBM) complex. These signals activate nuclear factor of activated T cells (NFAT), activating protein 1 (AP-1) and nuclear factor-κB (NF-κB) transcription factors respectively.
Paper: Immunological synapse: a multi-protein signalling cellular apparatus for controlling gene expression. Kartika Padhan, et al. Immunology. 2010 Mar;129(3):322-328. PMC2826677, F1
Pathway figure: T-cell activation, proximal signalling complex and activation of transcription factors
